A biochemical reaction

## Equation
Pinocembrin + 2-Oxoglutarate + Oxygen <=> Chrysin + Succinate + CO2 + H2O

## Compounds
- H2O (C00001, H2O)
- Oxygen (C00007, O2)
- CO2 (C00011, CO2)
- 2-Oxoglutarate (C00026, C5H6O5)
- Succinate (C00042, C4H6O4)
- Pinocembrin (C09827, C15H12O4)
- Chrysin (C10028, C15H10O4)

## Substrate-product pairs
- Pinocembrin / Chrysin (RC00717)

## Pathways
- Flavonoid biosynthesis (map00941)

Name of this reaction: flavanone,2-oxoglutarate:oxygen oxidoreductase (dehydrating)
KEGG reaction R08081

## Enzymes
- flavone synthase I (EC 1.14.20.5)

## Orthologs
- flavone synthase I (FNSI, K13077)
